EC 3.4.21.104: mannan-binding lectin-associated serine protease-2 (BRENDA) (part 2 of 3)
Reaction: Selective cleavage after Arg223 in complement component C2 (-Ser-Leu-Gly-Arg-/-Lys-Ile-Gln-Ile) and after Arg76 in complement component C4 (-Gly-Leu-Gln-Arg-/-Ala-Leu-Glu-Ile)
Specific activity in Homo sapiens: activity of recombinant enzyme with substrates Phe-Gly-Arg-7-amido-4-methylcoumarin and Phe-Ser-Arg-7-amido-4-methylcoumarin [Presanis 2004]; development and evaluation of a fluorochrome-linked immunoassay for quantitative determination of MBL, MASP-2 and C3 convertase activity, overview [Walsh 2007]; lectin pathway of the complement system component activities in healthy individuals and schizophrenia patients, overview [Mayilyan 2006]; MBL and MASP-2 levels in serum and plasma of healthy individuals over a long time period, independent of gender and age, quantitative anaylsis, overview [Ytting 2007]
Function in Homo sapiens: physiological function (the MBL-MASP pathway of complement activation is of importance to innate immunity and to response to pathogens) [Miller 2010]; physiological function (MASP-2 is the main initiator of the lectin complement pathway by cleaving C4 and C2 to form the C4b2a complex leading to further downstream complement activation) [Skjoedt 2010]; metabolism (MASP-2 is the initiating protease of the lectin pathway) [Duncan 2012]; physiological function (MASP-2 acts as acute-phase reactant, but it is neither marker for severity, multiorgan failure, nor for mortality in acute pancreatitis. MASP-2 plays only a minor role in the inflammatory response in acute pancreatitis) [Novovic 2011]; physiological function (the addition of mannan-binding lectin or ficolins allows the formation of serine proteases MASP-1-MASP-2 co-complexes. Such co-complexes have a functional role in activating complement and are present in serum at varying levels, impacting on the degree of complement activation. MASP-2 can be found in complex with each of the other MASPs and mannan-binding lectin-associated proteins in serum, and coexpression of MASP-2 with MASP-1, MASP-3, or mannan-binding lectin-associated protein 4 leads to detectable levels of heterodimers) [Degn 2013]; physiological function (mannan-binding lectin-associated serine proteases MASP-1 and MASP-2 can readily form heterodimers after dissociation and re-association, however, in thepresence of Ca2+ exchange of subunits is slow between the homodimers. Modeling of isoforms MASP-1:MASP-3 heterodimer formation indicates that subunits of these proteins are readily exchanged even in the presence of Ca2+) [Parej 2014]; physiological function (under physiologic conditions lectin pathway-specific complement component C4 and/or C2 bypass activation of C3 is mediated by direct cleavage of native C3 by mannan-binding lectin-associated serine protease-2 bound to lectin pathway-activation complexes captured on ligand-coated surfaces) [Yaseen 2017]; physiological function (two areas outside of the active site of MASP-2 (so-called exosites) are crucial for efficient cleavage of substrate C4 complement component. Both exosites are required for high affinity binding and efficient cleavage of the substrate protein. Within the SP domain exosite, two arginine residues are most important for high affinity binding and efficient cleavage of C4. The CCP domain exosite appears to play the major role in the initial interaction with C4, whilst the SP domain exosite plays the major role in a secondary conformational change between the two proteins required to form a high affinity complex) [Drentin 2015]
Localisation in Homo sapiens: extracellular [Matsushita 1992, Presanis 2004, Takahashi 2007, Moller-Kristensen 2007, Walsh 2007, Mayilyan 2006]; MASP-2 is associated with mannan-binding lectin II [Sorensen 2005]
Source tissue in Homo sapiens: serum [Matsushita 2000, Matsushita 1992, Moller-Kristensen 2003, Presanis 2004, Moller-Kristensen 2007, Walsh 2007, Ytting 2007, Hamad 2008, Zehnder 2009, Brouwer 2009, Kocsis 2010, Duncan 2012]; liver [Thiel 1997, Verma 2006, Sorensen 2005]; enzyme content in plasma of blood donors during 1 year, overview [Moller-Kristensen 2003]; plasma [Moller-Kristensen 2003, Moller-Kristensen 2007, Ytting 2007]; esophageal squamous cell carcinoma cell (increased MASP-2 expression in comparison with normal tissue) [Verma 2006]; Hep-G2 cell [Verma 2006, Unterberger 2007]; blood plasma [Sorensen 2005, Miller 2010, Gulla 2010, Thiel 2009, Novovic 2011]; blood [Lozano 2005, Mayilyan 2006]; liver (expression of the enzyme, both enzyme splicing variants MASP-2 and MAp19) [Takahashi 2007]; serum (circulating zymogen as single chain polypeptide) [Takahashi 2007]; serum (distribution in the investigated twin sample population, modeling, overview) [Sorensen 2007]; colorectal cancer cell [Ytting 2007]; serum (cord blood MASP-2 concentrations in a large, ethnically homogeneous cohort of neonates is investigated: Serum MASP-2 concentrations correlate with gestational age and birth weight and are significantly lower in premature babies and other pre-term babies compared with term babies. Neonates with MASP-2 concentrations below 42 ng/ml are deemed to be MASP-2 deficient. That group has a shorter mean gestational age and a higher incidence of premature and low birth weight babies, but not of perinatal infections when compared with the others. There is a trend towards higher MASP-2 concentrations amongst babies with infections) [Swierzko 2009]; HEK-293 cell [Thiel 2009]
Post-translational modification in Homo sapiens: no sites for N-linked glycosylation [Thiel 1997]; no glycoprotein [Harmat 2004, Gal 2007]; proteolytic modification (autoactivation) [Harmat 2004]; proteolytic modification (the enzyme performs autoactivation) [Takahashi 2007]; proteolytic modification (the enzyme performs autoactivation, C4 binding to the zymogen stabilizes the activating enzyme, overview) [Gal 2007]
Variants in Homo sapiens: MASP-2 CCP1-CCP2-SP R444Q (lower KM-value for complement C4) [Gal 2005]; C1s(MASP-2CCP1/2) (hybrid C1s/MASP-2 molecule, swapped complement control protein, 21-27fold higher kcat/Km-ratio for complement C4 than C1s(MASP-2SP)) [Rossi 2005]; C1s(MASP-2SP) (hybrid C1s/MASP-2 molecule, swapped serine protease, 21-27fold lower kcat/Km-ratio for complement C4 than C1s(MASP-2CCP1/2)) [Rossi 2005]; D105G (inactive, MASP-2 deficiency, the index case suffers from recurrent severe infections and autoimmune reactions) [Sorensen 2005]; D105G (incapable of forming a complex with mannan-binding lectin, found in 1.44% of studied Spaniards, 2% of studied North Africans, not found in Sub-Saharans) [Lozano 2005]; P111L (found in 4% of studied North Africans, not found in Sub-Saharans and Spaniards) [Lozano 2005]; R103C (found in 2% of studied North Africans, not found in Sub-Saharans and Spaniards) [Lozano 2005]; R84Q (found in 13.33% of studied Sub-Saharans, 1% of studied North Africans, not found in Spaniards) [Lozano 2005]; MASP-2 deficiency phenotype [Takahashi 2007]; serum depleted of MASP-1, MASP-2 and MASP-3, shows synergetic effect of reconstitution with MASP-1 and MASP-2, overview [Moller-Kristensen 2007]; transcription activity is decreased 5fold when the StatB binding site of the MASP-2 promoter is mutated in the wild-type reporter gene construct [Unterberger 2007]; D105G (it is investigated whether partial or total MASP-2 deficiencies resulting from D105G mutation are associated with rheumatic fever and chronic rheumatic heart disease: 148 patients are analyzed with a history of rheumatic fever, including 106 with chronic rheumatic heart and 42 without cardiac sequelae, and 129 control subjects. The D105G mutation is detected in four patients with chronic rheumatic heart and in five control subjects , all in the heterozygous state. None of the patients without cardiac sequelae has the mutation. No significant difference is found in the frequency of the mutant allele between the groups. D105G mutation in the MASP2 gene does not play a major role in the pathogenesis of rheumatic fever) [Schafranski 2008]; D120G (among 362 samples tested for the D120G single nucleotide polymorphism of the MASP2 gene, no homozygote for that mutation is found. Heterozygosity for this allele significantly influences the protein concentration, but not the lectin pathway of complement activity (MBL-MASP-2 complex activity). No association of this single nucleotide polymorphism is apparent with prematurity, low birth weight or perinatal infections) [Swierzko 2009]
Variants in Homo sapiens: D105G (the mutation causes impaired binding to mannan-binding lectin and low circulating plasma levels of MASP-2) [Miller 2010]; D120G (when D120G is mixed with mannan-binding lectin, no activation of complement component C4 is observed) [Thiel 2009]; H155R (the mutant cleaves complement component C4 slightly better than the wild type MASP-2) [Thiel 2009]; when the mutant enzyme 156_159dupCHNH (CHNHdup) is mixed with mannan-binding lectin, no activation of complement component C4 is observed [Thiel 2009]; P126L (the mutant cleaves complement component C4 with an activity comparable to wild type MASP-2) [Thiel 2009]; R439H (the mutant is deficient in cleavage of complement component C4 despite its normal binding to mannan-binding lectin, the mutant is not able to autoactivate in the presence of mannan-binding lectin and mannan) [Thiel 2009]; R99Q (the mutant cleaves complement component C4 with an activity comparable to wild type MASP-2) [Thiel 2009]; V377A (the mutant cleaves complement component C4 with an activity comparable to wild type MASP-2) [Thiel 2009]; S195A (inactive) [Duncan 2012]
Subunits in Homo sapiens: dimer (homodimer, sedimentation velocity experiments) [Thielens 2001]; dimer (1 * 45000 + 1 * 28000, SDS-PAGE, reducing conditions) [Cseh 2002]; dimer (1 * 52000 + 1 * 31000, SDS-PAGE) [Thiel 1997]; dimer (1 * 66000, heavy subunit, + 1 * 31000, light subunit, SDS-PAGE) [Matsushita 1992]; the subunits are linked by disulfide bonds [Matsushita 1992]; x * 75000, full-length proenzyme, SDS-PAGE, x * 50000, A-chain of the enzyme, SDS-PAGE [Moller-Kristensen 2003]; enzyme in serum is complexed with mannan-binding lectin MBL and ficolins [Moller-Kristensen 2003]; enzyme surface segment analysis, structure-function analysis [Harmat 2004]; x * 45000, SDS-PAGE [Verma 2006]; x * 44000, mutant MASP-2 CCP1-CCP2-SP R444Q, SDS-PAGE [Gal 2005]; x * 78000, chimera C1s(MASP-2CCP1/2), SDS-PAGE [Rossi 2005]; dimer (29000 + 60000, chimera C1s(MASP-2SP), SDS-PAGE) [Rossi 2005]; x * 75100, SDS-PAGE [Teillet 2005]; dimer (2 * 74000, SDS-PAGE) [Sorensen 2005]; enzyme structure and domain organization: CUB1 module, EGF module, CUB2 module, CCP1, CCP2, and serine protease domains, overview [Takahashi 2007]; dimer [Gal 2007]; dimer (Ca2+-dependent homodimerization, no formation of heterodimers between MASP-2 and MAp19, even though they share the same N-terminal domains) [Gal 2007]; enzyme structure and domain organization: CUB1 module, EGF module, CUB2 module, CCP1, CCP2, and serine protease domains, the very flexible C-terminal catalytic SP region shows a typical chymotrypsin fold with two six-stranded beta-barrels with the catalytic triad located at the junction of the to barrels and formed by Ser195, His57, and Asp102, active site structure, overview [Gal 2007]; domain organizations of MASP-2 and mannan-binding lectin, MBL, overview, the N-terminal third of MASP-2, i.e. MAp19 or sMAp, comprises the CUB1 and EGF modules of MASP-2 plus an extra C-terminal EQSL tetrapeptide, which is encoded by a separate exon, overview, enzyme structure and domain organization: CUB1 module, EGF module, CUB2 module, CCP1, CCP2, and serine protease domains, the very flexible C-terminal catalytic SP region, active site structure, overview [Wallis 2007]; x * 44000, MASP-2 CCP1-CCP2-SP form, SDS-PAGE [Duncan 2012]; recombinant CUB1-EGF-CUB2 regions of MASP-2 show a slow and incomplete dissociation of dimer by EDTA and appearance of high molecular weight aggregates [Parej 2014]
Molecular weight in Homo sapiens: 70000 Da (SDS-PAGE, proenzyme form) [Matsushita 2000]; 29000 Da (calculated molecular mass of the MASP-2 CUB-EGF fragment in the presence of Ca2+) [Thielens 2001]; 28000 Da (1 * 45000 + 1 * 28000, SDS-PAGE, reducing conditions) [Cseh 2002]; 45000 Da (1 * 45000 + 1 * 28000, SDS-PAGE, reducing conditions) [Cseh 2002]; 80000 Da (SDS-PAGE, non-reducing conditions) [Cseh 2002]; 31000 Da (1 * 52000 + 1 * 31000, SDS-PAGE) [Thiel 1997]; 52000 Da (1 * 52000 + 1 * 31000, SDS-PAGE) [Thiel 1997]; 74150 Da (calculated from nucleotide sequence) [Thiel 1997]; 76000 Da (SDS-PAGE, non-reducing conditions) [Thiel 1997]; 31000 Da (1 * 66000, heavy subunit, + 1 * 31000, light subunit, SDS-PAGE) [Matsushita 1992]; 66000 Da (1 * 66000, heavy subunit, + 1 * 31000, light subunit, SDS-PAGE) [Matsushita 1992]; 50000 Da (x * 75000, full-length proenzyme, SDS-PAGE, x * 50000, A-chain of the enzyme, SDS-PAGE) [Moller-Kristensen 2003]; 75000 Da (x * 75000, full-length proenzyme, SDS-PAGE, x * 50000, A-chain of the enzyme, SDS-PAGE) [Moller-Kristensen 2003]; 45000 Da (x * 45000, SDS-PAGE) [Verma 2006]; 44000 Da (x * 44000, mutant MASP-2 CCP1-CCP2-SP R444Q, SDS-PAGE) [Gal 2005]; 29000 Da (29000 + 60000, chimera C1s(MASP-2SP), SDS-PAGE) [Rossi 2005]; 78000 Da (x * 78000, chimera C1s(MASP-2CCP1/2), SDS-PAGE) [Rossi 2005]; 75100 Da (x * 75100, SDS-PAGE) [Teillet 2005]; 74000 Da (2 * 74000, SDS-PAGE) [Sorensen 2005]; 74150 Da (monomer, calculated from amino acid sequence) [Sorensen 2005]; 77000 Da (MASP-2, gel filtration) [Gulla 2010]; 76000 Da (SDS-PAGE) [Thiel 2009]; 44000 Da (x * 44000, MASP-2 CCP1-CCP2-SP form, SDS-PAGE) [Duncan 2012]
pH optimum in Homo sapiens: 7.4 (assay at) [Matsushita 1992, Moller-Kristensen 2003, Presanis 2004, Moller-Kristensen 2007, Sorensen 2007, Kerr 2008]; 8.5 (assay at) [Harmat 2004]
pH range in Homo sapiens: 6-9 [Presanis 2004]
Temperature optimum in Homo sapiens: 37 °C (assay at) [Matsushita 1992, Harmat 2004, Presanis 2004, Moller-Kristensen 2007, Sorensen 2007, Kerr 2008]
pI in Homo sapiens: 5.43 (calculated from nucleotide sequence) [Thiel 1997]; 5.6 [Gal 2005]
pH stability in Homo sapiens: 5 (wild-type zymogen MASP-2) [Gal 2005]
Thermal stability in Homo sapiens: 48.2 °C (Tm for the zymogen of mutant MASP-2 CCP1-CCP2-SP R444Q) [Gal 2005]; 50.8 °C (Tm for the active fragment of mutant MASP-2 CCP1-CCP2-SP R444Q) [Gal 2005]
Stability in Homo sapiens: enzyme is stable during at least 10 freeze-thaw cycles [Presanis 2004]
Storage in Homo sapiens: -20°C, 4°C, and room temperature, 30 days, stable at [Moller-Kristensen 2003]; 37°C, loss of about 95% activity within 30 days [Moller-Kristensen 2003]; enzyme activity is decreased due to aging, loss of 90% activity after 48-120 h [Presanis 2004]
Crystal structure in Homo sapiens: catalytic fragment encompassing the second complement control protein module and the serine protease domain, in presence of Na+, in absence of Mg2+, 0.8 mg/ml purified recombinant protein in 140 mM NaCl, 20 mM Tris-HCl, pH 7.4, and 0.05% w/v NaN3, hanging drop vapour diffusion method at 20°C, mixing with equal volume of reservoir solution containing 30% w/v PEG 6000, 0.2 M NaCl, 10% v/v glycerol, 0.1 M Tris-HCl, pH 7.5, X-ray diffraction structure determination and analysis at 2.25 A resolution [Harmat 2004]; zymogen and the activated form, 2.4 A resolution [Gal 2005]; C-terminal catalytic region of MASP-2, X-ray diffraction structure determination and anaylsis [Gal 2007]; in complex with Schistocerca gregaria protease inhibitor-2 variant VCTKLWCN, to 1.28 A resolution. Strucutre reveals significant plasticity of the protease [Heja 2012]
Cloning in Homo sapiens: expressed in CHO cells [Chen 2001]; mature protein and truncated fragments [Rossi 2001]; MASP-2 and truncated fragments of the catalytic region [Ambrus 2003]; expression of the catalytic fragment encompassing the second complement control protein module and the serine protease domain, i.e. MASP-2-CCP2-SP, in Escherichia coli strain BL21(DE3), the recombinant construct contains an extra-tetrapeptide ASMT at the N-terminus [Harmat 2004]; expression in Escherichia coli [Gal 2005, Parej 2014]; MASP-2 genetic structure, localization of the gene on chromosome 1p36.3-p36.2, overview, the N-terminal third of MASP-2, i.e. MAp19 or sMAp, comprises the CUB1 and EGF modules of MASP-2 plus an extra C-terminal EQSL tetrapeptide, which is encoded by a separate exon, MAp19 is a product of alternative splicing of the MASP-2 gene, predominantly expressed in liver, and is catalytically inactive [Takahashi 2007]; the MASP-2 catalytic SP-domain is encoded by a single exon, evolutionary aspects, overview [Gal 2007]; expressed in HEK293 cells [Moller-Kristensen 2007]; expressed in a baculovirus/insect cell system [Teillet 2007]; MASP-2 promoter sequence analysis, phylogenetic analysis, expression regulation involves Stat3 and StatB, Stat3 is more important, overview [Unterberger 2007]; expressed in Escherichia coli BL21Star(DE3) pLysS cells [Duncan 2012]; expression in HEK-293F FreeStyle cells [Degn 2013]
Purification in Homo sapiens: mature protein and truncated fragments [Rossi 2001]; from serum by sequential affinity chromatography, separation from serum mannose-binding protein MBP in presence of EDTA [Matsushita 1992]; recombinant catalytic fragment encompassing the second complement control protein module and the serine protease domain, i.e. MASP-2-CCP2-SP, from Escherichia coli strain BL21(DE3) [Harmat 2004]; chimeric proteins C1s(MASP-2CCP1/2) and C1s(MASP-2SP) [Rossi 2005]; MBL-derivatized Sepharose column chromatography [Moller-Kristensen 2007]; mannan-agarose column chromatography [Gulla 2010]; Q-Sepharose column chromatography [Duncan 2012]
Renaturation in Homo sapiens: combination of isolated MASP and MBP restores the complex and the complement activating activity [Matsushita 1992]
Application in Homo sapiens: diagnostics (MASP-2 may have potential as clinical biomarkers in colorectal cancer) [Ytting 2007]; molecular biology (near monodisperse endotoxin-free polyethylene glycol, at concentrations relevant to therapeutic effects, trigger complement activation in human sera. Depending on polyethylene glycol concentration and average molecular weight, complement activation proceeds either exclusively through MASP-2 activation, and a likely role for the lectin pathway, or through both MASP-2-mediated C4 cleavage and accelerated alternative pathway turnover) [Hamad 2008]; medicine (it is investigated whether the concentration of mannose-binding lectin and MASP-2 is associated with prognosis in pediatric patients with cancer. In the 372 patients studied, median serum concentration of mannose-binding lectin (MBL) is 2.808 mg/l and 391 mg/l for MASP-2. The estimated 4-year event-free survival is 0.60. In the entire, heterogeneous sample, MBL and MASP-2 are not significantly associated with overall survival or event-free survival. In patients with hematologic malignancies, higher MASP-2 is associated with better event-free survival in a significant and clinically relevant way. This is due to patients with lymphoma, but less for those with acute leukemia) [Zehnder 2009]; medicine (proteases MASP-1 and MASP-2 levels are significantly higher in children and adults with type 1 diabetes mellitus than in their respective control groups, whereas proteases MASP-3 and MAp44 levels do not differ between patients and controls. MASP-1 and MASP-2 levels correlate with hemoglobin HbA1c, and MASP levels decrease when glycaemic control improves) [Jenny 2015]; medicine (evaluation of the role of MASP-2 in HIV infection. The MASP-2 .126L variant is associated with MASP-2 levels <200 ng/ml and increases the susceptibility to HIV infection and to HIV plus hepatitis B virus positive status. p.126L in addition to other variants associated with low MASP-2 levels such as p.120G, p.377A and p.439H, presents a protective effect against AIDS, independently of age, sex, hepatic function andviral load. MASP-2 serum levels are lower in HIV positive and HIV plus hepatitis B virus positive patients than in controls. Among patients, MASP-2 levels are higher in patients with opportunistic diseases and AIDS. MASP-2 levels correlate positively with MBL/MASP2-mediated complement component C4 and negatively with CD4+ cell counts) [Boldt 2016]; medicine (MASP-2 serum levels vary between younger children (12 years and less) and older children (above 12 years) and adults. Younger children with a patent infection with with Schistosoma haematobium have significantly lower MASP-2 serum levels than uninfected children. Older children and adults with a current infection have higher serum MASP-2 levels than controls. mannose-binding lectin serum levels correlate positively with MASP-2 serum levels. MASP2 secretor haplotypes are associated with MASP-2 serum levels in healthy subjects. The heterozygous MASP2 P126L variant is associated with reduced serum MASP-2 levels) [Ojurongbe 2015]
Names used in Homo sapiens: MASP-2 [Chen 2001, Rossi 2001, Matsushita 2000, Thielens 2001, Cseh 2002, Ambrus 2003, Wong 1999, Thiel 1997, Moller-Kristensen 2003, Harmat 2004, Presanis 2004, Verma 2006, Gal 2005, Rossi 2005, Teillet 2005, Sorensen 2005, Lozano 2005, Takahashi 2007, Gal 2007, Moller-Kristensen 2007, Teillet 2007, Weiss 2007, Unterberger 2007, Sorensen 2007, Wallis 2007]; MASP-2 [Walsh 2007, Kerr 2008, Mayilyan 2006, Swierzko 2009, Hamad 2008, Miller 2010, Gulla 2010, Thiel 2009, Brouwer 2009, Kocsis 2010, Duncan 2012, Novovic 2011, Drentin 2015]; S01.229 (Merops ID) [Wong 1999]; MASP [Matsushita 1992]; MBP-associated serine protease [Matsushita 1992]; MBP-associated serine protease 2 [Moller-Kristensen 2003, Presanis 2004]; mannose-binding lectin-associated serine protease-2 [Harmat 2004, Drentin 2015]; MBL-associated serine protease-2 [Harmat 2004, Ytting 2007, Skjoedt 2010, Brouwer 2009]; mannan-binding lectin-associated serine protease-2 [Verma 2006, Gal 2005, Rossi 2005, Teillet 2005, Sorensen 2005, Lozano 2005]; MASP-2 (exclusively cleaves complement 4) [Takahashi 2007]; MBL-associated serine protease [Takahashi 2007]; MASP-2 (protein of the lectin pathway, can autoactivate and cleaves complements C2 and C4) [Gal 2007]; MASP-2 (MASP-2 collaborates with MASP-1 in the generation of C3 convertase) [Moller-Kristensen 2007]; Mannan-binding lectin associated serine protease-2 [Unterberger 2007, Sorensen 2007, Duncan 2012]; MASP2 [Unterberger 2007, Schafranski 2008, Zehnder 2009, Skjoedt 2010]; MBL-MASP [Miller 2010, Gulla 2010]; mannan-binding lectin-associated serine protease [Gulla 2010]; Map19 (MASP-2 exists in an alternatively spliced form, known as Map19) [Gulla 2010]; Map19 (MASP2 isoform 2) [Skjoedt 2010]; MASP-2 (MASP2 isoform 1) [Skjoedt 2010]; MBL/ficolin-associated serine protease [Skjoedt 2010]; MBL-associated serine protease 2 [Thiel 2009, Novovic 2011]; mannose-binding lectin-associated serine protease 2 [Kocsis 2010]; CCP1-CCP2-SP (complement control protein-like domain 1-complement control protein-like domain-2-serine protease, catalytic segment of MASP-2) [Duncan 2012]; mannan-binding lectin-associated serine protease 2 [Novovic 2011]

References:
[Chen 2001] Chen, C.B.; Wallis, R. Stoichiometry of complexes between mannose-binding protein and its associated serine proteases. Defining functional units for complement activation (2001), J. Biol. Chem., 276, 25894-25902.
[Rossi 2001] Rossi, V.; Cseh, S.; Bally, I.; Thielens, N.M.; Jensenius, J.C.; Arlaud, G.J. Substrate specificities of recombinant mannan-binding lectin-associated serine proteases-1 and -2 (2001), J. Biol. Chem., 276, 40880-40887.
[Matsushita 2000] Matsushita, M.; Thiel, S.; Jensenius, J.C.; Terai, I.; Fujita, T. Proteolytic activities of two types of mannose-binding lectin-associated serine protease (2000), J. Immunol., 165, 2637-2642.
[Thielens 2001] Thielens, N.M.; Cseh, S.; Thiel, S.; Vorup-Jensen, T.; Rossi, V.; Jensenius, J.C.; Arlaud, G.J. Interaction properties of human mannan-binding lectin (MBL)-associated serine proteases-1 and -2, MBL-associated protein 19, and MBL (2001), J. Immunol., 166, 5068-5077.
[Cseh 2002] Cseh, S.; Vera, L.; Matsushita, M.; Fujita, T.; Arlaud, G.J.; Thielens, N.M. Characterization of the interaction between L-ficolin/p35 and mannan-binding lectin-associated serine proteases-1 and -2 (2002), J. Immunol., 169, 5735-5743.
[Ambrus 2003] Ambrus, G.; Gal, P.; Kojima, M.; Szilagyi, K.; Balczer, J.; Antal, J.; Graf, L.; Laich, A.; Moffatt, B.E.; Schwaeble, W.; Sim, R.B.; Zavodszky, P. Natural substrates and inhibitors of mannan-binding lectin-associated serine protease-1 and -2: a study on recombinant catalytic fragments (2003), J. Immunol., 170, 1374-1382.
[Wong 1999] Wong, N.K.H.; Kojima, M.; Dobo, J.; Ambrus, G.; Sim, R.B. Activities of the MBL-associated serine proteases (MASPs) and their regulation by natural inhibitors (1999), Mol. Immunol., 36, 853-861.
[Thiel 1997] Thiel, S.; Vorup-Jensen, T.; Stover, C.M.; Schwaeble, W.; Laursen, S.B.; Poulsen, K.; Willis, A.C.; Eggleton, P.; Hansen, S.; Holmskov, U.; Reid, K.B.; Jensenius, J.C. A second serine protease associated with mannan-binding lectin that activates complement (1997), Nature, 386, 506-510.
[Matsushita 1992] Matsushita, M.; Fujita, T. Activation of the classical complement pathway by mannose-binding protein in association with a novel C1s-lik serine protease (1992), J. Exp. Med., 176, 1497-1502.
[Moller-Kristensen 2003] Moller-Kristensen, M.; Jensenius, J.C.; Jensen, L.; Thielens, N.; Rossi, V.; Arlaud, G.; Thiel, S. Levels of mannan-binding lectin-associated serine protease-2 in healthy individuals (2003), J. Immunol. Methods, 282, 159-167.
[Harmat 2004] Harmat, V.; Gal, P.; Kardos, J.; Szilagyi, K.; Ambrus, G.; Vegh, B.; Naray-Szabo, G.; Zavodszky, P. The structure of MBL-associated serine protease-2 reveals that identical substrate specificities of C1s and MASP-2 are realized through different sets of enzyme-substrate interactions (2004), J. Mol. Biol., 342, 1533-1546.
[Presanis 2004] Presanis, J.S.; Hajela, K.; Ambrus, G.; Gal, P.; Sim, R.B. Differential substrate and inhibitor profiles for human MASP-1 and MASP-2 (2004), Mol. Immunol., 40, 921-929.
[Verma 2006] Verma, A.; Matta, A.; Shukla, N.K.; Deo, S.V.; Gupta, S.D.; Ralhan, R. Clinical significance of mannose-binding lectin-associated serine protease-2 expression in esophageal squamous cell carcinoma (2006), Int. J. Cancer, 118, 2930-2935.
[Gal 2005] Gal, P.; Harmat, V.; Kocsis, A.; Bian, T.; Barna, L.; Ambrus, G.; Vegh, B.; Balczer, J.; Sim, R.B.; Naray-Szabo, G.; Zavodszky, P. A true autoactivating enzyme. Structural insight into mannose-binding lectin-associated serine protease-2 activations (2005), J. Biol. Chem., 280, 33435-33444.
[Rossi 2005] Rossi, V.; Teillet, F.; Thielens, N.M.; Bally, I.; Arlaud, G.J. Functional characterization of complement proteases C1s/mannan-binding lectin-associated serine protease-2 (MASP-2) chimeras reveals the higher C4 recognition efficacy of the MASP-2 complement control protein modules (2005), J. Biol. Chem., 280, 41811-41818.
[Teillet 2005] Teillet, F.; Dublet, B.; Andrieu, J.P.; Gaboriaud, C.; Arlaud, G.J.; Thielens, N.M. The Two Major Oligomeric Forms of Human Mannan-Binding Lectin: Chemical Characterization, Carbohydrate-Binding Properties, and Interaction with MBL-Associated Serine Proteases (2005), J. Immunol., 174, 2870-2877.
[Sorensen 2005] Sorensen, R.; Thiel, S.; Jensenius, J.C. Mannan-binding-lectin-associated serine proteases, characteristics and disease associations (2005), Semin. Immunopathol., 27, 299-319.
[Lozano 2005] Lozano, F.; Suarez, B.; Munoz, A.; Jensenius, J.C.; Mensa, J.; Vives, J.; Horcajada, J.P. Novel MASP2 variants detected among North African and Sub-Saharan individuals (2005), Tissue Antigens, 66, 131-135.
[Takahashi 2007] Takahashi, M.; Mori, S.; Shigeta, S.; Fujita, T. Role of MBL-associated serine protease (MASP) on activation of the lectin complement pathway (2007), Adv. Exp. Med. Biol., 598, 93-104.
[Gal 2007] Gal, P.; Barna, L.; Kocsis, A.; Zavodszky, P. Serine proteases of the classical and lectin pathways: similarities and differences (2007), Immunobiology, 212, 267-277.
[Moller-Kristensen 2007] Moller-Kristensen, M.; Thiel, S.; Sjoeholm, A.; Matsushita, M.; Jensenius, J.C. Cooperation between MASP-1 and MASP-2 in the generation of C3 convertase through the MBL pathway (2007), Int. Immunol., 19, 141-149.
[Teillet 2007] Teillet, F.; Lacroix, M.; Thiel, S.; Weilguny, D.; Agger, T.; Arlaud, G.J.; Thielens, N.M. Identification of the site of human mannan-binding lectin involved in the interaction with its partner serine proteases: the essential role of Lys55 (2007), J. Immunol., 178, 5710-5716.
[Weiss 2007] Weiss, G.; Madsen, H.O.; Garred, P. A novel mannose-binding lectin-associated serine protease 1/3 gene variant (2007), Scand. J. Immunol., 65, 430-434.
[Unterberger 2007] Unterberger, C.; Hanson, S.; Klingenhoff, A.; Oesterle, D.; Frankenberger, M.; Endo, Y.; Matsushita, M.; Fujita, T.; Schwaeble, W.; Weiss, E.H.; Ziegler-Heitbrock, L.; Stover, C. Stat3 is involved in control of gene expression (2007), Biochem. Biophys. Res. Commun., 364, 1022-1025.
[Sorensen 2007] Sorensen, G.L.; Petersen, I.; Thiel, S.; Fenger, M.; Christensen, K.; Kyvik, K.O.; S?rensen, T.I.; Holmskov, U.; Jensenius, J.C. Genetic influences on mannan-binding lectin (MBL) and mannan-binding lectin associated serine protease-2 (MASP-2) activity (2007), Genet. Epidemiol., 31, 31-41.
[Wallis 2007] Wallis, R. Interactions between mannose-binding lectin and MASPs during complement activation by the lectin pathway (2007), Immunobiology, 212, 289-299.
[Walsh 2007] Walsh, M.C.; Shaffer, L.A.; Guikema, B.J.; Body, S.C.; Shernan, S.K.; Fox, A.A.; Collard, C.D.; Fung, M.; Taylor, R.P.; Stahl, G.L. Fluorochrome-linked immunoassay for functional analysis of the mannose binding lectin complement pathway to the level of C3 cleavage (2007), J. Immunol. Methods, 323, 147-159.
[Kerr 2008] Kerr, F.K.; Thomas, A.R.; Wijeyewickrema, L.C.; Whisstock, J.C.; Boyd, S.E.; Kaiserman, D.; Matthews, A.Y.; Bird, P.I.; Thielens, N.M.; Rossi, V.; Pike, R.N. Elucidation of the substrate specificity of the MASP-2 protease of the lectin complement pathway and identification of the enzyme as a major physiological target of the serpin, C1-inhibitor (2008), Mol. Immunol., 45, 670-677.
[Mayilyan 2006] Mayilyan, K.R.; Arnold, J.N.; Presanis, J.S.; Soghoyan, A.F.; Sim, R.B. Increased complement classical and mannan-binding lectin pathway activities in schizophrenia (2006), Neurosci. Lett., 404, 336-341.
[Ytting 2007] Ytting, H.; Christensen, I.J.; Thiel, S.; Jensenius, J.C.; Svendsen, M.N.; Nielsen, L.; Lottenburger, T.; Nielsen, H.J. Biological variation in circulating levels of mannan-binding lectin (MBL) and MBL-associated serine protease-2 and the influence of age, gender and physical exercise (2007), Scand. J. Immunol., 66, 458-464.
[Schafranski 2008] Schafranski, M.D.; Pereira Ferrari, L.; Scherner, D.; Torres, R.; de Messias-Reason, I.J. Functional MASP2 gene polymorphism in patients with history of rheumatic fever (2008), Hum. Immunol., 69, 41-44.
[Swierzko 2009] Swierzko, A.S.; Cedzynski, M.; Domzalska-Popadiuk, I.; Macdonald, S.L.; Borkowska-Klos, M.; Atkinson, A.P.; Szala, A.; Jopek, A.; Jensenius, J.C.; Kawakami, M.; Szczapa, J.; Matsushita, M.; Szemraj, J.; Turner, M.L.; Kilpatrick, D.C. Mannan-binding lectin-associated serine protease-2 (MASP-2) in a large cohort of neonates and its clinical associations (2009), Mol. Immunol., 46, 1696-1701.
[Hamad 2008] Hamad, I.; Hunter, A.C.; Szebeni, J.; Moghimi, S.M. Poly(ethylene glycol)s generate complement activation products in human serum through increased alternative pathway turnover and a MASP-2-dependent process (2008), Mol. Immunol., 46, 225-232.
[Zehnder 2009] Zehnder, A.; Fisch, U.; Hirt, A.; Niggli, F.K.; Simon, A.; Ozsahin, H.; Schlapbach, L.J.; Ammann, R.A. Prognosis in pediatric hematologic malignancies is associated with serum concentration of mannose-binding lectin-associated serine protease-2 (MASP-2) (2009), Pediatr. Blood Cancer, 53, 53-57.
[Miller 2010] Miller, C.; Wilgenbusch, S.; Michaels, M.; Chi, D.S.; Youngberg, G.; Krishnaswamy, G. Molecular defects in the mannose binding lectin pathway in dermatological disease: Case report and literature review (2010), Clin. Mol. Allergy, 8, 6-6.
[Gulla 2010] Gulla, K.C.; Gupta, K.; Krarup, A.; Gal, P.; Schwaeble, W.J.; Sim, R.B.; OConnor, C.D.; Hajela, K. Activation of mannan-binding lectin-associated serine proteases leads to generation of a fibrin clot (2010), Immunology, 129, 482-495.
[Skjoedt 2010] Skjoedt, M.O.; Hummelshoj, T.; Palarasah, Y.; Honore, C.; Koch, C.; Skjodt, K.; Garred, P. A novel mannose-binding lectin/ficolin-associated protein is highly expressed in heart and skeletal muscle tissues and inhibits complement activation (2010), J. Biol. Chem., 285, 8234-8243.
[Thiel 2009] Thiel, S.; Kolev, M.; Degn, S.; Steffensen, R.; Hansen, A.G.; Ruseva, M.; Jensenius, J.C. Polymorphisms in mannan-binding lectin (MBL)-associated serine protease 2 affect stability, binding to MBL, and enzymatic activity (2009), J. Immunol., 182, 2939-2947.
[Brouwer 2009] Brouwer, N.; Frakking, F.N.; van de Wetering, M.D.; van Houdt, M.; Hart, M.; Budde, I.K.; Strengers, P.F.; Laursen, I.; Houen, G.; Roos, D.; Jensenius, J.C.; Caron, H.N.; Dolman, K.M.; Kuijpers, T.W. Mannose-binding lectin (MBL) substitution: recovery of opsonic function in vivo lags behind MBL serum levels (2009), J. Immunol., 183, 3496-3504.
[Kocsis 2010] Kocsis, A.; Kekesi, K.A.; Szasz, R.; Vegh, B.M.; Balczer, J.; Dobo, J.; Zavodszky, P.; Gal, P.; Pal, G. Selective inhibition of the lectin pathway of complement with phage display selected peptides against mannose-binding lectin-associated serine protease (MASP)-1 and -2: significant contribution of MASP-1 to lectin pathway activation (2010), J. Immunol., 185, 4169-4178.
[Duncan 2012] Duncan, R.C.; Bergstroem, F.; Coetzer, T.H.; Blom, A.M.; Wijeyewickrema, L.C.; Pike, R.N. Multiple domains of MASP-2, an initiating complement protease, are required for interaction with its substrate C4 (2012), Mol. Immunol., 49, 593-600.
[Novovic 2011] Novovic, S.; Andersen, A.M.; Ersb?ll, A.K.; Jorgensen, L.N.; Nielsen, H.J.; Jensenius, J.C.; Hansen, M.B. Mannan-binding lectin and mannan-binding lectin-associated serine protease 2 in acute pancreatitis (2011), Pancreas, 40, 1097-1102.
[Heja 2012] Heja, D.; Harmat, V.; Fodor, K.; Wilmanns, M.; Dobo, J.; Kekesi, K.A.; Zavodszky, P.; Gal, P.; Pal, G. Monospecific inhibitors show that both mannan-binding lectin-associated serine protease-1 (MASP-1) and -2 are essential for lectin pathway activation and reveal structural plasticity of MASP-2 (2012), J. Biol. Chem., 287, 20290-20300.
[Degn 2013] Degn, S.E.; Jensen, L.; Olszowski, T.; Jensenius, J.C.; Thiel, S. Co-complexes of MASP-1 and MASP-2 associated with the soluble pattern-recognition molecules drive lectin pathway activation in a manner inhibitable by MAp44 (2013), J. Immunol., 191, 1334-1345.
[Parej 2014] Parej, K.; Hermann, A.; Donath, N.; Zavodszky, P.; Gal, P.; Dobo, J. Dissociation and re-association studies on the interaction domains of mannan-binding lectin (MBL)-associated serine proteases, MASP-1 and MASP-2, provide evidence for heterodimer formation (2014), Mol. Immunol., 59, 1-9.
[Jenny 2015] Jenny, L.; Ajjan, R.; King, R.; Thiel, S.; Schroeder, V. Plasma levels of mannan-binding lectin-associated serine proteases MASP-1 and MASP-2 are elevated in type 1 diabetes and correlate with glycaemic control (2015), Clin. Exp. Immunol., 180, 227-232 .
[Yaseen 2017] Yaseen, S.; Demopulos, G.; Dudler, T.; Yabuki, M.; Wood, C.L.; Cummings, W.J.; Tjoelker, L.W.; Fujita, T.; Sacks, S.; Garred, P.; Andrew, P.; Sim, R.B.; Lachmann, P.J.; Wallis, R.; Lynch, N.; Schwaeble, W.J. Lectin pathway effector enzyme mannan-binding lectin-associated serine protease-2 can activate native complement C3 in absence of C4 and/or C2 (2017), FASEB J., 31, 2210-2219 .
[Drentin 2015] Drentin, N.; Conroy, P.; Gunzburg, M.J.; Pike, R.N.; Wijeyewickrema, L.C. Investigation of the mechanism of interaction between Mannose-binding lectin-associated serine protease-2 and complement C4 (2015), Mol. Immunol., 67, 287-293 .
[Boldt 2016] Boldt, A.B.; Beltrame, M.H.; Catarino, S.J.; Meissner, C.G.; Tizzot, R.; Messias-Reason, I.J. A dual role for Mannan-binding lectin-associated serine protease 2 (MASP-2) in HIV infection (2016), Mol. Immunol., 78, 48-56 .
[Ojurongbe 2015] Ojurongbe, O.; Antony, J.S.; Van Tong, H.; Meyer, C.G.; Akindele, A.A.; Sina-Agbaje, O.R.; Kremsner, P.G.; Velavan, T.P. Low MBL-associated serine protease 2 (MASP-2) levels correlate with urogenital schistosomiasis in Nigerian children (2015), Trop. Med. Int. Health, 20, 1311-1319 .